Pathway: menaquinone biosynthesis
Organism: Chlorobium phaeobacteroides (strain BS1)

Class: Quinol/quinone metabolism

Member: 2-succinyl-5-enolpyruvyl-6-hydroxy-3-cyclohexene-1-carboxylate synthase, gene menD (Cphamn1_2075), UniProt B3EMZ5, EC 2.2.1.9
  isochorismate + 2-oxoglutarate + H(+) = 5-enolpyruvoyl-6-hydroxy-2-succinyl-cyclohex-3-ene-1-carboxylate + CO2 [RHEA:25593]
  Cofactors: Mg(2+), Mn(2+), thiamine diphosphate
  Evidence for the pathway: by sequence model
